DEGs relevant to the “protein processing in endoplasmic reticulum” pathway under group “D vs
Transcriptome and physiological analyses for revealing genes involved in wheat response to endoplasmic reticulum stress. Xing Yu, et al. BMC Plant Biol. 2019;19:193. PMC6509841, F7

DEGs relevant to the “protein processing in endoplasmic reticulum” pathway under group “D vs. C”. Red boxes refer to genes whose associated DEGs were un-regulated under DTT treatment, and green boxes refer to genes whose associated DEGs were down-regulated. Boxes with yellow color indicate genes that might have isoforms

Text mining of the figure suggests these Homo sapiens genes: GLE1, EXO1, HLA-DRB1, SVIP, 100187907, BAX, ATF6, CP, ELF2, UBC, ATF4, SELL, SKP1, EIF2A
